Organism: Lactobacillaceae
Source: RegPrecise 3
Regulator type: Transcription factor
Regulation mode: activator
Genomes: Lactobacillus plantarum WCFS1 (12 genes); Lactobacillus casei ATCC 334 (2 genes); Lactobacillus salivarius subsp. salivarius UCC118 (6 genes); Lactobacillus rhamnosus GG (6 genes)
Most common sites: TTATCT-(9)-AGAAAT, TTTTCG-(9)-GGAAAT, TTTTCG-(8)-GGAAAA, TTTTCT-(8)-AGAAAT, TTTTCA-(8)-GGAAAA

Regulated gene orthologs, most conserved first:
- gutF (Sorbitol-6-phosphate 2-dehydrogenase (EC 1.1.1.140)): 4 of 4 genomes (lp_3657, LSEI_2729, LSL_1894, LGG_02722)
- gutR (Sorbitol utilization transcriptional regulator GutR, BglG family): 4 of 4 genomes (lp_3656, LSEI_2728, LSL_1893, LGG_02721)
- gutM (Glucitol operon activator protein): 3 of 4 genomes (lp_3655, LSL_1892, LGG_02720)
- gutC (Sorbitol-specific PTS, EIIC component (EC 2.7.1.69)): 3 of 4 genomes (lp_3654, LSL_1891, LGG_02719)
- gutB (Sorbitol-specific PTS, EIIB component (EC 2.7.1.69)): 3 of 4 genomes (lp_3653, LSL_1890, LGG_02718)
- gutA (Sorbitol-specific PTS, EIIA component (EC 2.7.1.69)): 3 of 4 genomes (lp_3652, LSL_1889, LGG_02717)

Regulog: GutR - Lactobacillaceae
Biological process: Sorbitol utilization
Effector: HPr, phosphocarrier protein; GutB, sorbitol-specific PTS EIIB component
Regulator family: BglG
